A biosynthetic gene cluster
Organism: Bacillus subtilis subsp. spizizenii ATCC 6633 (NCBI taxon 703612)
Biosynthetic class: NRPS, Type I; PKS
Locus: AF184956.1
Annotation: completeness unknown, quality questionable.

Genes, in cluster order
fenF (AAF08794.1; 400 aa, + strand): FenF. predicted role: biosynthetic; domain order PKS_AT
mycA (AAF08795.1; 3971 aa, + strand): MycA. predicted role: biosynthetic; domain order CAL_domain - PCP - PKS_KS(Trans-AT-KS) - Trans-AT_docking - PP-binding - Aminotran_3 - Condensation_LCL - PCP - Condensation_LCL - AMP-binding - PCP - Condensation_LCL
mycB (AAF08796.1; 5369 aa, + strand): MycB. predicted role: biosynthetic; domain order AMP-binding - PCP - Epimerization - TIGR01720 - Condensation_DCL - AMP-binding - PCP - Epimerization - TIGR01720 - Condensation_DCL - AMP-binding - PCP - Condensation_LCL - AMP-binding - PCP - Condensation_LCL
mycC (AAF08797.1; 2609 aa, + strand): MycC. predicted role: biosynthetic; domain order AMP-binding - PCP - Epimerization - TIGR01720 - Condensation_DCL - AMP-binding - PCP - Thioesterase
yngL (AAF08798.1; 130 aa, + strand): YngL
yngK (AAF08799.1; 510 aa, + strand): YngK
yngJ (AAF08800.1; 380 aa, + strand): YngJ. predicted role: biosynthetic, additional; domains Acyl-CoA_dh_N, Acyl-CoA_dh_M, Acyl-CoA_dh_1
yngI (AAF08801.1; 549 aa, + strand): YngI. predicted role: biosynthetic, additional; domain order AMP-binding
yngH (AAF08802.1; 444 aa, + strand): YngH. predicted role: biosynthetic, additional; domains Dala_Dala_lig_C, ATP-grasp
yngXX (AAF08803.1; 73 aa, + strand): YngXX

Assembly line
Modules named Unk have no recorded position, so they may be out of order or listed twice.
Module Unk01 on mycA (NRPS type1): adenylation selecting asparagine
Module Unk02 on mycB (NRPS type1): adenylation selecting tyrosine
Module Unk03 on mycB (NRPS type1): adenylation selecting asparagine
Module Unk04 on mycB (NRPS type1): adenylation selecting glutamine
Module Unk05 on mycB (NRPS type1): adenylation selecting proline
Module Unk06 on mycC (NRPS type1): adenylation selecting serine
Module Unk07 on mycC (NRPS type1): adenylation selecting asparagine

References: PMID 10557314

This cluster makes mycosubtilin (MIBiG BGC0001103).

Compounds
mycosubtilin: C55H86N14O16, 1198.6346 Da; SMILES CCC(C)CCCCCCCCCCC1CC(=O)NC(C(=O)NC(C(=O)N2CCCC2C(=O)NC(C(=O)NC(C(=O)NC(C(=O)NC(C(=O)NC(C(=O)N1)CC(=O)N)CO)CC(=O)N)CC(=O)N)CC3=CC=C(C=C3)O)CCC(=O)N)CC(=O)N; bioactivity: antifungal; database ids pubchem:3083700